SRR (Homo sapiens): relations recorded in Comparative Toxicogenomics Database
Pathway Commons computed the links between genes from records about chemicals. Many just mean that two genes share a chemical or a treatment in the cited papers.

SRR has its expression controlled by AKT1 [PMID 24012499]; FGF2 [PMID 37664457]; MAPK1 [PMID 24012499]; MAPK3 [PMID 24012499]; MTOR [PMID 24012499].
SRR is affected by 2,2',5,5'-tetrachlorobiphenyl [PMID 36804509]; 2,3,7,8-tetrachlorodibenzodioxine [PMID 21570461, 22574217]; Bisphenol B [PMID 34186270]; CGP 52608 [PMID 28238834]; LY294002 [PMID 24012499]; Lactic Acid [PMID 30851411]; N(alpha)-methyl-L-tryptophan [PMID 31054353]; Resveratrol [PMID 19167446]; U0126 [PMID 24012499]; all-trans-retinoic acid [PMID 33167477]; alpha phellandrene [PMID 25075043]; aristolochic acid A [PMID 33212167]; benzo[a]pyrene [PMID 27901495]; bisphenol F [PMID 34186270]; cadmium atom [PMID 24376830]; coumestrol [PMID 19167446]; cycloheximide [PMID 24012499]; cyclosporin A [PMID 27989131]; ethyl methanesulfonate [PMID 23649840]; ethylene glycol bis(2-aminoethyl)tetraacetic acid [PMID 24012499]; formaldehyde [PMID 23649840]; methyl methanesulfonate [PMID 23649840]; methyllycaconitine [PMID 24012499]; methylmercury chloride [PMID 28001369]; nickel atom [PMID 25583101].
SRR is affected by nickel sulfate [PMID 22714537]; sirolimus [PMID 24012499]; sodium arsenite [PMID 22714537]; theophylline [PMID 18951874]; urethane [PMID 28818685]; valproic acid [PMID 19101580, 25979313, 29154799].
SRR is in a complex with RORA.